Caption: Processing of RPM1-containing transcripts. (A) RPM1 is transcribed in a single transcription unit with both upstream and downstream tRNAPro from the FP promoter (5′ end represented by *FP) or with only the downstream tRNAPro from the SP promoter (5′ end represented by *SP). 3′ tRNA endonuclease generates the high-molecular-weight precursor termed pre-RPM1-pro. The 5′ end of the precursor transcript is produced either by the SP promoter or by cleavage at the 3′ end of . The interval between the position of the SP promoter and is indicated by a dotted line. RNase P processes the pre-RPM1-pro precursor RNA at the 5′ end of tRNAPro, generating the pre-RPM1 intermediate. Further processing at the 5′ end of this intermediate in a Pet127-dependent reaction produces mature RPM1 RNA. (B) A Northern blot of total RNA extracted from the wild-type (wt) and htd2Δ strains was hybridized with a probe complementary to RPM1. A probe complementary to SCR1, the RNA subunit of the cytoplasmic signal recognition particle, was used as a loading control.
Paper: Intersection of RNA Processing and the Type II Fatty Acid Synthesis Pathway in Yeast Mitochondria . Melissa S. Schonauer, et al. Mol Cell Biol. 2008 Nov;28(21):6646-6657. PMC2573234, F1
Pathway figure: Processing of RPM1-containing transcripts
